Left side:
- steviolbioside [steviolbioside(1−)]: CHEBI:145009; formula C32H49O13, charge -1; SMILES C=C1C[C@@]23CC[C@H]4[C@@](C)(CCC[C@@]4(C)C(=O)[O-])[C@@H]2CC[C@]1(O[C@@H]1O[C@H](CO)[C@@H](O)[C@H](O)[C@H]1O[C@@H]1O[C@H](CO)[C@@H](O)[C@H](O)[C@H]1O)C3
- UDP-alpha-D-glucose [UDP-α-D-glucose(2−)]: CHEBI:58885; formula C15H22N2O17P2, charge -2; SMILES O=c1ccn([C@@H]2O[C@H](COP(=O)([O-])OP(=O)([O-])O[C@H]3O[C@H](CO)[C@@H](O)[C@H](O)[C@H]3O)[C@@H](O)[C@H]2O)c(=O)[nH]1
Right side:
- rebaudioside B [rebaudioside B(1−)]: CHEBI:145013; formula C38H59O18, charge -1; SMILES C=C1C[C@@]23CC[C@H]4[C@@](C)(CCC[C@@]4(C)C(=O)[O-])[C@@H]2CC[C@]1(O[C@@H]1O[C@H](CO)[C@@H](O)[C@H](O[C@@H]2O[C@H](CO)[C@@H](O)[C@H](O)[C@H]2O)[C@H]1O[C@@H]1O[C@H](CO)[C@@H](O)[C@H](O)[C@H]1O)C3
- UDP [UDP(3−)]: CHEBI:58223; formula C9H11N2O12P2, charge -3; SMILES O=c1ccn([C@@H]2O[C@H](COP(=O)([O-])OP(=O)([O-])[O-])[C@@H](O)[C@H]2O)c(=O)[nH]1
- H(+) [hydron]: CHEBI:15378; formula H, charge 1; SMILES [H+]
Reaction SMILES (left to right): [H][C@]12CC[C@]34CC(=C)[C@](O[C@@H]5O[C@H](CO)[C@@H](O)[C@H](O)[C@H]5O[C@@H]5O[C@H](CO)[C@@H](O)[C@H](O)[C@H]5O)(CC[C@@]3([H])[C@]1(C)CCC[C@@]2(C)C(=O)[O-])C4.O=C1C=CN([C@@H]2O[C@H](COP(=O)([O-])OP(=O)([O-])O[C@H]3O[C@H](CO)[C@@H](O)[C@H](O)[C@H]3O)[C@@H](O)[C@H]2O)C(=O)N1>>[H][C@]12CC[C@]34CC(=C)[C@](O[C@@H]5O[C@H](CO)[C@@H](O)[C@H](O[C@@H]6O[C@H](CO)[C@@H](O)[C@H](O)[C@H]6O)[C@H]5O[C@@H]5O[C@H](CO)[C@@H](O)[C@H](O)[C@H]5O)(CC[C@@]3([H])[C@]1(C)CCC[C@@]2(C)C(=O)[O-])C4.O=C1C=CN([C@@H]2O[C@H](COP(=O)([O-])OP(=O)([O-])[O-])[C@@H](O)[C@H]2O)C(=O)N1.[H+]
Status: approved, chemically balanced.

Enzymes curated in Swiss-Prot (1 proteins, 1 organisms):
- Stevia rebaudiana (Stevia) (Eupatorium rebaudianum): UGT76G1, UDP-glycosyltransferase 76G1 (Q6VAB4; physiological direction left-to-right; experimental; PMID:15610349, PMID:31324778)

Literature: PMID:31182573, PMID:15610349, PMID:31324778

These participants make up RHEA:61752: steviolbioside + UDP-alpha-D-glucose = rebaudioside B + UDP + H(+)
Gene Ontology function: GO:0102380 steviolbioside glucosyltransferase activity (rebaudioside B forming)
Cross-references: MetaCyc RXN-13516
